tetrachlorobenzoquinone
Mus musculus, Comparative Toxicogenomics Database, MeSH C000591600

Tetrachlorobenzoquinone results in increased expression of protein:
- Hmgb1, Il1b, Il6, Myd88, Tlr4, Tnf (PMID 27413111)
- Ddit3, Hspa5, Tnfrsf10b (PMID 27484784)

Tetrachlorobenzoquinone results in increased expression of mRNA:
- Hmgb1, Il1b, Il6, Myd88, Tlr4, Tnf (PMID 27413111)

Tetrachlorobenzoquinone results in increased cleavage of protein:
- Casp3 (PMID 27484784)

Interactions in context:
- tetrachlorobenzoquinone results in increased expression of and results in increased cleavage of CASP8 protein (PMID 27484784)
- TLR4 gene mutant form inhibits the reaction [tetrachlorobenzoquinone affects the localization of HMGB1 protein] (PMID 27413111)
- TLR4 gene mutant form inhibits the reaction [tetrachlorobenzoquinone results in increased expression of HMGB1 mRNA] (PMID 27413111)
- TLR4 gene mutant form inhibits the reaction [tetrachlorobenzoquinone results in increased expression of IL1B mRNA] (PMID 27413111)
- TLR4 gene mutant form inhibits the reaction [tetrachlorobenzoquinone results in increased expression of IL6 mRNA] (PMID 27413111)
- TLR4 gene mutant form inhibits the reaction [tetrachlorobenzoquinone results in increased expression of MYD88 mRNA] (PMID 27413111)
- TLR4 gene mutant form inhibits the reaction [tetrachlorobenzoquinone results in increased expression of TLR4 mRNA] (PMID 27413111, 27413111)
- TLR4 gene mutant form inhibits the reaction [tetrachlorobenzoquinone results in increased expression of TNF mRNA] (PMID 27413111)

Effects on cell and tissue processes:
- tetrachlorobenzoquinone results in increased apoptotic chromosome condensation, in Brain, Cerebral Cortex (PMID 28238930)
- tetrachlorobenzoquinone results in increased apoptotic chromosome condensation, in Brain, CA1 Region, Hippocampal (PMID 28238930)
- TLR4 protein affects the reaction [tetrachlorobenzoquinone results in increased apoptotic chromosome condensation], in Brain, Cerebral Cortex (PMID 28238930)
- TLR4 protein affects the reaction [tetrachlorobenzoquinone results in increased apoptotic chromosome condensation], in Brain, CA1 Region, Hippocampal (PMID 28238930)
- tetrachlorobenzoquinone results in increased astrocyte activation, in Brain, Astrocytes (PMID 27413111)
- TLR4 gene mutant form inhibits the reaction [tetrachlorobenzoquinone results in increased astrocyte activation], in Brain, Astrocytes (PMID 27413111)
- tetrachlorobenzoquinone results in increased macrophage activation, in Brain, Macrophages (PMID 27413111)
- TLR4 gene mutant form inhibits the reaction [tetrachlorobenzoquinone results in increased macrophage activation], in Brain, Macrophages (PMID 27413111)
- tetrachlorobenzoquinone results in increased microglial cell activation, in Brain, Cerebral Cortex (PMID 28238930)
- TLR4 protein affects the reaction [tetrachlorobenzoquinone results in increased microglial cell activation], in Brain, Cerebral Cortex (PMID 28238930)
- tetrachlorobenzoquinone results in increased neuron death, in Brain, Neurons (PMID 27413111)
- TLR4 gene mutant form inhibits the reaction [tetrachlorobenzoquinone results in increased neuron death], in Brain, Neurons (PMID 27413111)
